A KEGG ortholog group

Pathways:
Virion - Hepatitis viruses (map03272)
Protein digestion and absorption (map04974)

Functional classification:
KEGG Orthology (KO) > Brite Hierarchies > Protein families: metabolism > Peptidases and inhibitors
KEGG Orthology (KO) > Brite Hierarchies > Protein families: signaling and cellular processes > Exosome
KEGG Orthology (KO) > Brite Hierarchies > Protein families: signaling and cellular processes > CD molecules
Enzymes > 3. Hydrolases > 3.4  Acting on peptide bonds (peptidases) > 3.4.14  Dipeptidyl-peptidases and tripeptidyl-peptidases > 3.4.14.5  dipeptidyl-peptidase IV
Peptidases and inhibitors > Serine peptidases > Family S9: prolyl oligopeptidase family
Exosome > Exosomal proteins > Exosomal proteins of haemopoietic cells  (B-cell, T-cell, DC-cell, reticulocyte, and mast cell)
Exosome > Exosomal proteins > Exosomal proteins of epithelial cells
Exosome > Exosomal proteins > Exosomal proteins of colorectal cancer cells
CD molecules > Proteins

The ortholog described above: dipeptidyl-peptidase 4
KEGG ortholog K01278
Symbol: DPP4, CD26
EC: 3.4.14.5

Genes in model organisms:
Homo sapiens (human): DPP4
Mus musculus (house mouse): Dpp4
Drosophila melanogaster (fruit fly): ome
Arabidopsis thaliana (thale cress): AT5G24260
Rattus norvegicus (rat): Dpp4
Danio rerio (zebrafish): dpp4, fap
Oryza sativa japonica (Japanese rice): 4329059

References:
Misumi Y et al. Molecular cloning and sequence analysis of human dipeptidyl peptidase IV, a serine proteinase on the cell surface. Biochim Biophys Acta 1131:333-6 (1992) PMID:1352704
Ikushima H et al. Internalization of CD26 by mannose 6-phosphate/insulin-like growth factor II receptor contributes to T cell activation. Proc Natl Acad Sci U S A 97:8439-44 (2000) doi:10.1073/pnas.97.15.8439
